The p53 Pathway as a Target in Cancer Therapeutics: Obstacles and Promise
The p53 Pathway as a Target in Cancer Therapeutics: Obstacles and Promise. Anna Mandinova, et al. Sci Transl Med. ;3(64):64rv1-64rv1. PMC3763710, F2

(A) Cell-based screening. In this approach, small molecules are tested for their ability to activate p53 pathways in cultured cells. Activation can be detected by measuring endogenous levels of transcripts from p53 target genes or by using various reporter systems. In this second method, the promoter of a p53 target gene is placed upstream of a gene encoding a product that can be easily monitored, such as the enzyme luciferase (luc). Cell-based screening will identify compounds with certain biological activity but with an unknown direct target molecule. (B) Target-based screening. In this approach, p53 protein activators are sought in vitro. Specific methods include the following: (i) Direct protein binding assays, such as the SMM assay. In this example, a library of small molecules is assembled on a microarray and the ability of p53 to bind the molecules is tested. Here, p53 binding is detected by a set of antibodies. (ii) Forward structural design, in which the structures of mutant versions of p53 are analyzed and molecules are designed to interact with relevant regions of these structures. (iii) Direct DNA binding assays, in which molecules that allow mutant p53 to bind DNA are sought. Such methods will enable the identification of compounds with a defined molecular mechanism.CREDIT: C. BICKEL/SCIENCE TRANSLATIONAL MEDICINE
